IRC20 (SGD:S000004237)
Organism: Saccharomyces cerevisiae S288C
Type: Gene Ontology causal activity model

Annotated activities:
- IRC20 has helicase activity [sequence similarity: PMID 10077188]
- IRC20 acts in double-strand break repair via nonhomologous end joining [genetic interaction: PMID 22367032]
- IRC20 acts in double-strand break repair via synthesis-dependent strand annealing [genetic interaction: PMID 22367032]
- IRC20 has ubiquitin-protein transferase activity [direct assay: PMID 24155900]
- IRC20 has zinc ion binding [automatically integrated combinatorial: PMID 30358795]
Other statements:
- IRC20 (located in mitochondrion) [high throughput direct assay: PMID 14576278]
- IRC20 (located in nucleus) [high throughput direct assay: PMID 14562095]